# MECOM (MDS1 and EVI1 complex locus)

Organism: Homo sapiens
Source: OmniPath curated transcription factor targets

Targets, with the resources that list them (5):
- ANGPT1 (angiopoietin 1): CollecTRI, SIGNOR; PMID 15889140
- TEK (TEK receptor tyrosine kinase): CollecTRI, SIGNOR; PMID 15889140
- ANGPT2 (angiopoietin 2): CollecTRI, SIGNOR; PMID 15889140
- GATA1 (GATA binding protein 1): CollecTRI, SIGNOR; PMID 15889140
- GATA2 (GATA binding protein 2): CollecTRI, ExTRI, NTNU.Curated, SIGNOR; PMID 15889140
